Caption: Hormonal and psychoneuroimmunoendocrine regulation of nutrient metabolism throughout the menstrual cycle. Schematic representation of the multi-level regulation of nutrient metabolism across menstrual cycle phases. Fluctuations in ovarian hormones—estradiol (E2) and progesterone (P4)—drive phase-dependent metabolic adaptations. Central metabolic signaling pathways, including insulin/PI3K–Akt, AMP-activated protein kinase (AMPK), and mechanistic target of rapamycin complex 1 (mTORC1), converge at the mitochondrial level, regulating oxidative phosphorylation (OXPHOS), ATP production, and reactive oxygen species (ROS) signaling. Systemic modulators include the hypothalamic–pituitary–adrenal axis (HPA), gut microbiota/estrobolome (short-chain fatty acids, SCFAs), immune dynamics (pro-inflammatory vs. tolerogenic states), and intestinal barrier function. Behavioral factors—energy intake, substrate utilization, physical activity, and energy expenditure (basal metabolic rate, BMR)—interact with these systems to shape metabolic flexibility across phases. Abbreviations: E2, estradiol; P4, progesterone; PI3K, phosphoinositide 3-kinase; Akt, protein kinase B; AMPK, AMP-activated protein kinase; mTORC1, mechanistic target of rapamycin complex 1; OXPHOS, oxidative phosphorylation; ROS, reactive oxygen species; HPA, hypothalamic–pituitary–adrenal axis; SCFAs, short-chain fatty acids; BMR, basal metabolic rate; I-IV: Components of the electron chain transporters
Paper: An Overview of the Impact of the Menstrual Cycle on Nutrient Metabolism: An Integrative Perspective. Cielo García-Montero, et al. Nutrients. 2026 Apr;18(7). PMC13074570, F2
Pathway figure: Hormonal and psychoneuroimmunoendocrine regulation of nutrient metabolism throughout the menstrual cycle
